Pathway figure: Evasion of RLR-mediated innate immunity through viral manipulation of ubiquitination and ISGylation
Paper: Viral Evasion of RIG-I-Like Receptor-Mediated Immunity through Dysregulation of Ubiquitination and ISGylation. Cindy Chiang, et al. Viruses. 2021 Feb;13(2):182. PMC7910861, F1
Text mining of the figure suggests these Homo sapiens genes: CTD, ISG15, USP27X, CYLD, USP15, TRIM25, MAVS, TBK1, IRF7, IRF3

Caption: Evasion of RLR-mediated innate immunity through viral manipulation of ubiquitination and ISGylation. Schematic of the signaling pathway triggered by the innate immune sensors RIG-I and MDA5 upon recognition of host or viral immunostimulatory RNA. Activation of this pathway culminates with the interaction of RLRs with the shared adaptor protein mitochondrial antiviral signaling protein (MAVS) at the mitochondrion via specific 14-3-3 chaperone proteins (14-3-3ε and 14-3-3η). MAVS recruits the inhibitor of nuclear factor κB kinase (IKK)-related serine/threonine kinases TBK1 and IKKε, which phosphorylate and activate IRF3/7 (among other signaling mediators); these transcription factors then translocate from the cytoplasm to the nucleus to induce the gene expression of type I and type III IFNs, proinflammatory cytokines, and chemokines. RLRs also induce the NF-κB signaling program via IKKα/β/γ activation. The RLR-mediated antiviral response is tightly controlled by several reversible post-translational modifications (PTMs) including ubiquitination and ISGylation, which serve as “on/off” switches for signaling. E3 ligases such as TRIM25 and Riplet modify RIG-I with covalent K63-linked ubiquitin chains, which promotes RIG-I oligomerization and activation. However, viruses have evolved numerous mechanisms to antagonize RIG-I ubiquitination, which ultimately suppresses cytokine induction and blunts the antiviral response. The K63-linked ubiquitination of RIG-I is directly inhibited by numerous viral proteins such as CCHFV L (OTU), FMDV Lpro, KSHV ORF64, WNV NS1, SVV 3Cpro, HBV HBx, HEV MetT-PCP, and the papain-like proteases (PLPs) from HCoV-NL63, PEDV, and SARS-CoV. Viral proteins such as IAV NS1, RSV NS1, NiV V, HCV NS3/4A, and SFTSV NSs target TRIM25 and/or Riplet to blunt the K63-linked ubiquitination of RIG-I. EBV BPLF acts as a viral deconjugase to inhibit 14-3-3 and to sequester TRIM25 into aggregates. EV71 3Cpro downregulates miR-526, which targets the DUB enzyme CYLD, while RGNNV infection upregulates miR-202-5p, which blocks the TRIM25 function. The sfRNA from an epidemic strain of DENV interacts with TRIM25 and impedes its deubiquitination and stabilization by USP15, a cellular DUB. The E6 oncoproteins of several HPVs (both low-risk and high-risk) form a complex with TRIM25 and USP15, which ultimately prevents the K63-linked ubiquitination of the RIG-I CARDs. TOSV NSs induces K48-linked ubiquitination of RIG-I, promoting its destruction by the proteasome. USP27X is a negative regulator of IFN-β induction, and upon SeV infection, it removes K63-linked ubiquitination from both RIG-I and MDA5. MDA5 is modified by ISGylation at the CARDs (at K23 and K43), which promotes MDA5 oligomerization and activation; however, SARS-CoV-2 PLpro physically interacts with MDA5 and inhibits its CARD ISGylation, suppressing MDA5-mediated antiviral immunity.
